Protein complexes predicted from mass spectrometry experiments, hu.MAP 3.0, confidence level 1 of 6 (1 is the highest)
Organism: Homo sapiens

Complex 01240.1: NKAPL, NKAP, ZCCHC17
Complex 01241.1: ILF3, ELAVL1, HNRNPUL1
Complex 01242.1: CDH3, CDH4, CTNNA3
Complex 01243.1: F2R, GRPR, USP30, ARL8B
Complex 01244.1: RNF133, DISP1
Complex 01245.1: RAB3D, PI3, CSRP1, RAB38, NSDHL, NIBAN2, PLIN2, PINK1, SLC6A14
Complex 01246.1: HNRNPM, MYEF2
Complex 01247.1: EHD3, SCP2D1
Complex 01248.1: CNDP1, CNDP2
Complex 01249.1: BECN1, ATG14, PIK3C3, RUBCN, NRBF2, PIK3R4, RUBCNL
Complex 01250.1: PEX3, RUSF1, TFB2M, ITM2C
Complex 01251.1: NAT1, ACP1, SBDS
Complex 01252.1: HMGB3, METAP2
Complex 01253.1: TERT, SUDS3
Complex 01254.1: STEAP3, MAP7D3, TMEFF1
Complex 01255.1: P2RX4, CYBC1
Complex 01256.1: CLEC10A, GOLM1, ST8SIA2
Complex 01257.1: HSD17B6, MPC2, ATP2B2, SLAMF1, ATP2B3, STEAP3, C17orf78, FAR2
Complex 01258.1: ARPC4-TTLL3, ZNF547, TTLL3
Complex 01259.1: ACVR1, BMPR2
Complex 01260.1: PAXIP1, TPX2
Complex 01261.1: ARMCX6, MYD88
Complex 01262.1: FNTA, FNTB, DGKZ, PTP4A1
Complex 01263.1: GMDS, CGREF1, TNKS2
Complex 01264.1: DCPS, IMMP2L, CA14
Complex 01265.1: DCLK1, DCX, BTN1A1, PLIN2
Complex 01266.1: GART, IRAK1
Complex 01267.1: IL12A, FSTL1
Complex 01268.1: RNFT1, GPR88, IL17RB
Complex 01269.1: REG3A, REG3G
Complex 01270.1: HMGCL, ATPAF2, SPG21
Complex 01271.1: TRIM37, ZNF610
Complex 01272.1: TRIM69, SNX31
Complex 01273.1: ACAD10, MROH1, GML
Complex 01274.1: BTK, ANKRD54
Complex 01275.1: TCOF1, PIP4K2C, DCUN1D1
Complex 01276.1: EIF3CL, EIF3F, EIF3D, EIF3H, EIF3G, EIF3J, EIF3B, EIF3E, EIF4G2, EIF3I, EIF3A, PRRC2B, EIF3M, EIF3C, IBTK, EIF3K, EIF3L
Complex 01277.1: VPS26A, VPS26B, TBC1D5, ANKRD27, VPS35, VPS29
Complex 01278.1: WTAP, METTL3, METTL14
Complex 01279.1: POLG, TATDN1, MTG2
